TRNA-queuosine biosynthesis in Paraburkholderia xenovorans (strain LB400)

Class: tRNA modification

Member: S-adenosylmethionine:tRNA ribosyltransferase-isomerase, gene queA (Bxeno_A0472), UniProt Q145H9, EC 2.4.99.17
  7-aminomethyl-7-carbaguanosine(34) in tRNA + S-adenosyl-L-methionine = epoxyqueuosine(34) in tRNA + adenine + L-methionine + 2 H(+) [RHEA:32155]
  Location: Cytoplasm
  Evidence for the pathway: by sequence model
Member: NADPH-dependent 7-cyano-7-deazaguanine reductase, gene queF (Bxeno_A0405), UniProt Q145P6, EC 1.7.1.13
  7-aminomethyl-7-carbaguanine + 2 NADP(+) = 7-cyano-7-carbaguanine + 2 NADPH + 3 H(+) [RHEA:13409]
  Location: Cytoplasm
  Evidence for the pathway: by sequence model
